Pathway figure: NFKB Pathway: Modulation by Entamoeba histolytica and Other Protozoan Parasites
Paper: The NF-κB Pathway: Modulation by Entamoeba histolytica and Other Protozoan Parasites. Attinder Chadha, et al. Front Cell Infect Microbiol. 2021;11:748404. PMC8476871, F1
Automatic matches of the figure's words to Homo sapiens gene names (unchecked): CD40, LTBR, RELB, RELA, TRADD, FADD, TNF, TOLLIP, TRAF6, MYD88

Caption: Schematic representation of the canonical and non-canonical NF-κB signaling pathway. The canonical pathway is activated by a plethora of trigger/stimuli that includes different pathogens, stress signals, growth factors and inflammatory cytokine exposure which converges on the IKK complex. Activation of the NF-κB is tightly regulated due to the sequestration of the complex by IκBα in the cytosol. Phosphorylation of IκBα via IKK is a signal for its degradation, which is mediated by β-TrCP containing SCF-ubiquitin ligase complex. Freed dimers subsequently translocate to the nucleus where they bind to κB elements that controls the transcriptions of a variety of genes, which includes genes responsible for cytokine, chemokines, cell survival and proliferation. The non-canonical NF-κB pathway is dependent on the phosphorylation-induced p100 processing triggered by signaling from a subset of TNFR members. This pathway is reliant on NIK and IKKα, but not on the trimeric IKK complex, and mediates the activation of RelB/p52 complex. The detailed pathway is described in text.
